RBBP4P2 (Homo sapiens): relations recorded in Comparative Toxicogenomics Database

RBBP4P2 is affected by methylparaben [PMID 31745603].